(-)-Vestitol (cpd19176) in ModelSEED biochemistry

formula C16H16O4, charge 0, mass 272.0; SMILES COc1ccc([C@@H]2COc3cc(O)ccc3C2)c(O)c1; InChIKey XRVFNNUXNVWYTI-NSHDSACASA-N

Synonyms: 7,2'-dihydroxy-4'-methoxyisoflavan

KEGG C16225; MetaCyc CPD-17501

Formed in:
- NADPH + H+ + (-)-Medicarpin <=> NADP + (-)-Vestitol (rxn39853)
Consumed in:
- 2 NADPH + O2 + 2 H+ + (-)-Vestitol => H2O + 2 NADP + 10,2'-dihydroxy-4'-methoxy-isoflav-8-ene-7-one (rxn44368)